Protein: Jund (jun D proto-oncogene, AP-1 transcription factor subunit)
Species: Mus musculus
Database: PhosphoSitePlus regulatory sites
Protein type: Motility/polarity/chemotaxis; Transcription factor
UniProt: P15066

Modified sites with a known effect (3):
- S90 phosphorylation: APDGLLAsPDLGLLK | domain Jun | process: transcription, altered | PMID 14676207
- S100 phosphorylation: LGLLKLAsPELERLI | domain Jun | process: transcription, altered | PMID 14676207
- T117 phosphorylation: SNGLVTTtPTSTQFL | domain Jun | process: transcription, altered | PMID 14676207
